MNXR164365: reaction in the MetaNetX namespace

Reaction: a holo-[L-arginyl-carrier protein] + L-arginyl-AMP = H(+) + AMP + O-[S-(L-arginyl)pantetheine-4'-phosphoryl]serine residue
Mass and charge balanced.
Compounds:
- a holo-[L-arginyl-carrier protein] (MNXM1089762; metacycM:Holo-Arginyl-Carrier-Proteins), C14H25N3O8PS*2, charge -1, SMILES [*]N[C@@H](COP(=O)([O-])OCC(C)(C)[C@@H](O)C(=O)NCCC(=O)NCCS)C([*])=O
- L-arginyl-AMP (MNXM747805; chebi:144944), C16H27N9O8P, charge 1, SMILES NC(=[NH2+])NCCC[C@H]([NH3+])C(=O)OP(=O)([O-])OC[C@H]1O[C@@H](N2C=NC3=C2N=CN=C3N)[C@H](O)[C@@H]1O
- H(+) (MNXM1; mnx:PROTON), H, charge 1, SMILES [H+]
- AMP (MNXM728294; chebi:456215), C10H12N5O7P, charge -2, SMILES NC1=NC=NC2=C1N=CN2[C@@H]1O[C@H](COP(=O)([O-])[O-])[C@@H](O)[C@H]1O
- O-[S-(L-arginyl)pantetheine-4'-phosphoryl]serine residue (MNXM743470; chebi:144966), C20H39N7O9PS*2, charge 1, SMILES [*]N[C@@H](COP(=O)([O-])OCC(C)(C)[C@@H](O)C(=O)NCCC(=O)NCCSC(=O)[C@@H]([NH3+])CCCNC(N)=[NH2+])C([*])=O

The same reaction in each source database:
- MetaCyc RXN-19499: (L-arginyl)adenylate + a holo-[L-arginyl-carrier protein] => an L-arginyl-[L-arginyl-carrier protein] + AMP + H+
